Organism: Homo sapiens

Complexes listed under this subunit:
- SPOP, [this subunit] [PDB; PDB:3ivb, PDB:3hqh]
- [this subunit] x4 [PDB; PDB:1zr5, PDB:1zr3, PDB:3iif, PDB:5iit, PDB:5lnc, PDB:2fxk]
- TDT-TDIF2-core-histone complex: [this subunit], DNTT, DNTTIP2, MACROH2A2 [Compleat; PMID 12786946]

Subunit: MACROH2A1